An enzyme

Reaction
D-glucose 6-sulfate + H2O = D-glucose + sulfate

Reactions in KEGG
D-Glucose 6-sulfate + H2O <=> D-Glucose + Sulfate (R00534)

Substrates
D-glucose 6-sulfate; H2O

Products
D-glucose; sulfate

This enzyme is glycosulfatase.
EC 3.1.6.3
Class: Hydrolases > Acting on ester bonds > Sulfuric-ester hydrolases
Systematic name: sugar-sulfate sulfohydrolase
Also called: glucosulfatase

Comment
Also acts on other sulfates of monosaccharides and disaccharides and on adenosine 5'-sulfate.

History
EC 3.1.6.3 created 1961

References
Dodgson KS. Glycosulphatase: observations on the activity of partially purified preparations towards the sulphate esters of certain monosaccharides and steroids. Biochem J 78:324-33 (1961) PMID:16748876
Egami F and Takahaski N. Syntheses of adenosinesulfuric acids. Bull Chem Soc Jpn 28:666-668 (1955)
ROY AB. The synthesis and hydrolysis of sulfate esters. Adv Enzymol Relat Subj Biochem 22:205-35 (1960) PMID:13744184
